RHO5 (SGD:S000005124)
GO-CAM causal activity model. Organism: Saccharomyces cerevisiae S288C.

Annotated activities:
- RHO5 has GTPase activity; part of positive regulation of adenylate cyclase-activating G protein-coupled receptor signaling pathway [PMID 40924759]
- RHO5 has GTPase activity [PMID 11591390]
Other statements:
- RHO5 (located in cytoplasm) [PMID 14562095]
- RHO5 (located in endomembrane system) [PMID 18216266]
- RHO5 (located in fungal-type vacuole membrane) [PMID 18216266]
- RHO5 (located in nucleus) [PMID 14562095]
- RHO5 (located in plasma membrane) [PMID 18216266]